EC 2.4.1.13: sucrose synthase (BRENDA) (part 11 of 11)

KM (mM):
- 0.05 UDP-glucose pH 7.6, temperature not specified in the publication; Arabidopsis thaliana [Almagro 2012]
- 0.39 UDP; Daucus carota [Sebkova 1995]
- 200 sucrose isoform A; Helianthus tuberosus [Wolosiuk 1971]
- 25 UDP-glucose pH 7.6, temperature not specified in the publication; Arabidopsis thaliana [Almagro 2012]
- 56 sucrose isoform B; Helianthus tuberosus [Wolosiuk 1971]
- 87 sucrose; Daucus carota [Sebkova 1995]
- kinetic study; Helianthus tuberosus, Ipomoea batatas [Wolosiuk 1971, Murata 1971]

Organism:
- carrot; Daucus carota [Sebkova 1995]
- isabgol; Plantago ovata [Bansal 2018]
- Jerusalem artichoke, isoforms A, B; Helianthus tuberosus [Wolosiuk 1971]
- sweet potato, cv. Okinava no. 100; Ipomoea batatas [Murata 1971]

Specific activity (µmol/min/mg):
- 3.27; Ipomoea batatas [Murata 1971]

pH Optimum:
- 7 sucrose cleavage; Daucus carota [Sebkova 1995]

Ki (mM):
- 17.2 fructose; Daucus carota [Sebkova 1995]
- 4.3 glucose; Daucus carota [Sebkova 1995]

kcat/KM Value [1/(mM*s)]:
- 123.6 (wild-type, pH 7, 37°C); Micractinium conductrix [Chen 2023]
- 206.5 (mutant S31D, pH 7, 37°C); Micractinium conductrix [Chen 2023]

References:
[Wolosiuk 1971] Wolosiuk, R.W.; Pontis, H.G. Evidence of the existence of two isoforms of sucrose synthetase (1971), FEBS Lett., 16, 237-240.
[Murata 1971] Murata, T. Sucrose synthetase of sweet potato roots (1971), Agric. Biol. Chem., 35, 1441-1448.
[Sebkova 1995] Sebkova, V.; Unger, C.; Hardegger, M.; Sturm, A. Biochemical, physiological, and molecular characterization of sucrose synthase from Daucus carota (1995), Plant Physiol., 108, 75-83.
[Almagro 2012] Almagro, G.; Baroja-Fernandez, E.; Munoz, F.J.; Bahaji, A.; Etxeberria, E.; Li, J.; Montero, M.; Hidalgo, M.; Sesma, M.T.; Pozueta-Romero, J. No evidence for the occurrence of substrate inhibition of Arabidopsis thaliana sucrose synthase-1 (AtSUS1) by fructose and UDP-glucose (2012), Plant Signal. Behav., 7, 799-802.
[Bansal 2018] Bansal, R. Cell wall invertase and sucrose synthase regulate sugar metabolism during seed development in isabgol (Plantago ovata Forsk.) (2018), Proc. Natl. Acad. Sci. India: Sect. B Biol. Sci., 88, 73-78 .
[Chen 2023] Chen, K.; Lin, L.; Ma, R.; Ding, J.; Pan, H.; Tao, Y.; Li, Y.; Jia, H. Identification of sucrose synthase from Micractinium conductrix to favor biocatalytic glycosylation (2023), Front. Microbiol., 14, 1220208.